# Lysine regulon

Organism: Shewanella pealeana ATCC 700345
Source: RegPrecise 3
Regulator type: RNA regulatory element
Size: 4 genes in 3 operons
Method: comparative genomics reconstruction; positions are relative to the first gene's start codon

Regulated operons:
- lysW. Element: TCCTTTGAGTAGAGG... at -257 (score 127.2). Genes: lysW (Spea_3259): Predicted lysine transporter, NhaC family.
- lysW. Element: CCTGAGAAGTAGAGG... at -301 (score 104.4). Genes: lysW (Spea_2853): Predicted lysine transporter, NhaC family.
- lysC-dapA. Element: AGTGCAGAAGAGGAG... at -327 (score 77.8). Genes: lysC (Spea_0735): Aspartokinase (EC 2.7.2.4); dapA (Spea_0736): Dihydrodipicolinate synthase (EC 4.2.1.52).

Biological process: Lysine biosynthesis
Effector: Lysine
Regulator family: RF00168
Regulog: Lysine - Shewanellaceae
